Compound: Mithramycin
KEGG compound C12389
Also called: Plicamycin

[Properties]
Formula: C52H76O24
Exact mass: 1084.4727
Mol weight: 1085.14

[Reactions]
Mithramycin DK <=> Mithramycin (R09354)

[Pathways]
Biosynthesis of type II polyketide products (map01057)
Metabolic pathways (map01100)
Biosynthesis of secondary metabolites (map01110)

[Modules]
Mithramycin biosynthesis, 4-demethylpremithramycinone => mithramycin (M00782)

[Classification]
Lipids > PK  Polyketides > PK13 Aromatic polyketides > PK1312 Other aromatic polyketides
Secondary metabolites in pathway maps [br08011.html] > Biosynthetic pathways and modules of secondary metabolites

[Comment]
Same as: D00468

[Cross-references]
CAS: 18378-89-7
PubChem: 582779
ChEBI: 31856
KNApSAcK: C00049230
PDB-CCD: QWP[PDBj]
J-GLOBAL: J13.354J
